Caption: A schematic representation of precursors used in the biosynthesis of flavonoids, flavones and flavonols with some important enzymes involved in flavonoid biosynthetic pathway. Abbreviations: ACC = Acetyl-CoA carboxylase;PAL = phenylalanine ammonia lyase; CHS = chalcone synthase and CHI = chalcone isomerase.
Paper: Molecular and functional characterization of two isoforms of chalcone synthase and their expression analysis in relation to flavonoid constituents in Grewia asiatica L. Tareq A. Wani, et al. PLoS One. 2017;12(6):e0179155. PMC5491003, F1
Pathway figure: Molecular and functional characterization of two isoforms of chalcone synthase and their expression analysis in relation to flavonoid constituents in Grewia asiatica L
